A drug

Properties
* Formula: C25H26F6N2O2. HCl. H2O
* Exact mass: 554.1771
* Mol weight: 554.95

Efficacy
* Anti-emetic, Neurokinin NK1 antagonist

Targets
* TACR1 (NK1R)

Pathways of the targets
* Neuroactive ligand-receptor interaction (hsa04080)

Metabolism
* Enzyme: CYP3A4

Interactions
* CYP inhibition: CYP2D6

Class
* Gastrointestinal agent
* DG01762  Antiemetic
* Metabolizing enzyme substrate
* DG01633  CYP3A/CYP3A4 substrate
* DG02913  CYP3A4 substrate
* Metabolizing enzyme inhibitor
* DG01645  CYP2D6 inhibitor

The drug described above: Rolapitant hydrochloride (USAN)
KEGG drug D08988
Also called: Varubi (TN)

Classification
* Anatomical Therapeutic Chemical (ATC) classification > A ALIMENTARY TRACT AND METABOLISM > A04 ANTIEMETICS AND ANTINAUSEANTS > A04A ANTIEMETICS AND ANTINAUSEANTS > A04AD Other antiemetics > A04AD14 Rolapitant
* USP drug classification > Antiemetics > Emetogenic Therapy Adjuncts > Rolapitant
* Drug groups > Gastrointestinal agent > DG01762  Antiemetic > DG01868  Rolapitant
* Drug groups > Metabolizing enzyme substrate > DG01633  CYP3A/CYP3A4 substrate > DG02913  CYP3A4 substrate > DG01868  Rolapitant
* Drug groups > Metabolizing enzyme inhibitor > DG01645  CYP2D6 inhibitor > DG01868  Rolapitant
* Target-based classification of drugs > G Protein-coupled receptors > Rhodopsin family > Tachykinin > TACR1 (NK1R)
* New drug approvals in the USA [br08319.html] > New molecular entities and new therapeutic biological products
* New drug approvals in the USA, Europe and Japan [br08328.html] > Approval dates by FDA, EMA and PMDA
* Drug metabolizing enzymes and transporters [br08309.html] > Drug metabolizing enzymes

Comment
* Prevention of nausea and vomiting
* ATC code: A04AD14
* Chemical structure group: DG01868
* Product (DG01868): D08988<US>

Cross-references
* CAS: 914462-92-3
* PubChem: 96025671
* LigandBox: D08988
